MNXR104861: Thiazole phosphate synthesis

Reaction: diphosphate (MNXM11) + CO2 (MNXM13) + IscS sulfur acceptor protein (MNXM146401) + NADP(+) (MNXM5) + AMP (MNXM728294) + 4-methyl-5-(2-phosphooxyethyl)-thiazole (MNXM960) + 2 H2O (WATER) = IscS with bound sulfur (MNXM146402) + 2-iminoacetate (MNXM1984) + ATP (MNXM3) + 1-deoxy-D-xylulose 5-phosphate (MNXM622) + NADPH (MNXM738702)
Not balanced or not checked.

The same reaction in each source database:
- BiGG THZPSN3 (Thiazole phosphate synthesis): 4-Methyl-5-(2-phosphoethyl)-thiazole + AMP C10H12N5O7P + CO2 CO2 + 2 H2O H2O + IscS sulfur acceptor protein + Nicotinamide adenine dinucleotide phosphate + Diphosphate = ATP C10H12N5O13P3 + Dehydroglycine + 1-deoxy-D-xylulose 5-phosphate + H+ + IscS with bound sulfur + Nicotinamide adenine dinucleotide phosphate - reduced
